8-methyl-nonanoyl-ACP (cpd11557) in ModelSEED biochemistry

formula C21H39N2O8PRS, charge -1, mass 511.0

Formed in:
- NADPH + H+ + 8-methyl-trans-non-2-enoyl-ACP <=> NADP + 8-methyl-nonanoyl-ACP (rxn05420, EC 1.3.1.0)
- NADH + H+ + 8-methyl-trans-non-2-enoyl-ACP <=> NAD + 8-methyl-nonanoyl-ACP (rxn05447, EC 1.3.1.0)
Consumed in:
- Malonyl-acyl-carrierprotein- + 8-methyl-nonanoyl-ACP <=> CO2 + ACP + 10-methyl-3-oxo-undecanoyl-ACP (rxn05421, EC 2.3.1.0)